HCH1
Saccharomyces cerevisiae S288C, Gene Ontology annotations (SGD)

Regulator gene: S000005225, Hch1p

Activated targets (1):
- HSP82 (S000006161), Hsp90 family chaperone HSP82: target of ATPase activator activity, direct assay, PMID 12504007
